Pathway: N(7)-methylguanine-tRNA biosynthesis
Organism: Prochlorococcus marinus (strain NATL2A)

Class: tRNA modification

Member: tRNA (guanine-N(7)-)-methyltransferase, gene trmB (PMN2A_1607), UniProt Q46HD3, EC 2.1.1.33
  guanosine(46) in tRNA + S-adenosyl-L-methionine = N(7)-methylguanosine(46) in tRNA + S-adenosyl-L-homocysteine [RHEA:42708]
  Evidence for the pathway: by sequence model
